Indinavir sulfate
KEGG compound C08089

## Properties
* Formula: C36H47N5O4. H2SO4
* Exact mass: 711.3302
* Mol weight: 711.87

## Comment
* Same as: D00897

## Cross-references
* CAS: 157810-81-6
* PubChem: 10289
* ChEBI: 5899
* NIKKAJI: J1.130.230K
